3-toluidine
Oryctolagus cuniculus, Comparative Toxicogenomics Database, MeSH C029369

Effects on cell and tissue processes:
- 3-toluidine results in decreased respiratory electron transport chain, in Kidney Tubules, Proximal, Cells, Cultured, Mitochondria (PMID 25926417)
